Ortholog: 3-hydroxyacyl-CoA dehydrogenase / 3-hydroxy-2-methylbutyryl-CoA dehydrogenase
KEGG ortholog K08683
Symbol: HSD17B10
EC: 1.1.1.35, 1.1.1.178

[Reactions catalysed]
(2S,3S)-3-Hydroxy-2-methylbutanoyl-CoA + NAD+ <=> 2-Methylacetoacetyl-CoA + NADH + H+ (R04203)

[Pathways]
Valine, leucine and isoleucine degradation (map00280)
Metabolic pathways (map01100)
Biosynthesis of secondary metabolites (map01110)
Alzheimer disease (map05010)
Pathways of neurodegeneration - multiple diseases (map05022)

[Diseases]
2-Methyl-3-hydroxybutyryl-CoA dehydrogenase (MHBD) deficiency (H00925)

[Functional classification]
KEGG Orthology (KO) > Brite Hierarchies > Protein families: genetic information processing > Mitochondrial biogenesis
KEGG Orthology (KO) > Brite Hierarchies > Protein families: signaling and cellular processes > Exosome
Enzymes > 1. Oxidoreductases > 1.1  Acting on the CH-OH group of donors > 1.1.1  With NAD+ or NADP+ as acceptor > 1.1.1.35  3-hydroxyacyl-CoA dehydrogenase
Enzymes > 1. Oxidoreductases > 1.1  Acting on the CH-OH group of donors > 1.1.1  With NAD+ or NADP+ as acceptor > 1.1.1.178  3-hydroxy-2-methylbutyryl-CoA dehydrogenase
Mitochondrial biogenesis > Mitochondrial DNA transcription, translation, and replication factors > Mitochondrial transcription and translation factors > Mitochondrial ribonuclease P
Exosome > Exosomal proteins > Exosomal proteins of breast cancer cells

[Genes in model organisms]
Homo sapiens (human): HSD17B10
Mus musculus (house mouse): Hsd17b10
Drosophila melanogaster (fruit fly): scu
Caenorhabditis elegans (nematode): ard-1
Rattus norvegicus (rat): Hsd17b10
Danio rerio (zebrafish): hsd17b10

[Cross-references]
GO: 0003857 0047015

[References]
Yan SD et al. An intracellular protein that binds amyloid-beta peptide and mediates neurotoxicity in Alzheimer's disease. Nature 389:689-95 (1997) PMID:9338779
